Factors involved in megakaryocyte development and platelet production (SBML model, repository Pikarz/reactome-sim) (part 1 of 3)

Organism: Homo sapiens
Publication: PMID 16856888, PMID 17934486, PMID 17635743
Annotated as: Reactome R-HSA-983231

Megakaryocytes (MKs) give rise to circulating platelets (thrombocytes) through terminal differentiation of MKs which release cytoplasmic fragments as circulating platelets. As MKs mature they undergo endoreduplication (polyploidisation) and expansion of cytoplasmic mass to cell sizes larger than 50-100 microns, and ploidy ranges up to 128 N. As MKs mature, the polyploid nucleus becomes horseshoe-shaped, the cytoplasm expands, and platelet organelles and the demarcation membrane system are amplified. Proplatelet projections form which give rise to de novo circulating platelets (Deutsch and Tomer 2006). The processes of megakaryocytopoiesis and platelet production occur within a complex microenvironment where chemokines, cytokines and adhesive interactions play major roles (Avecilla et al. 2004). Megakaryocytopoiesis is regulated at several levels including proliferation, differentiation and platelet release (Kaushansky 2003). Thrombopoietin (TPO/c-Mpl ligand) is the most potent cytokine stimulating proliferation and maturation of MK progenitors (Kaushansky 2005) but many other growth factors are involved. MK development is controlled by the action of multiple transcription factors. Many MK-specific genes are co-regulated by GATA and friend of GATA (FOG), RUNX1 and ETS proteins. Nuclear factor erythroid 2 (NF-E2), which has an MK-erythroid specific 45-kDa subunit, controls terminal MK maturation, proplatelet formation and platelet release (Schulze and Shivdasani 2004). NF-E2 deficient mice have profound thrombocytopenia (Shiraga et al. 1999). MYB (c-myb) functions with EP300 (p300) as a negative regulator of thrombopoiesis (Metcalf et al. 2005). During MK maturation, internal membrane systems, granules and organelles are assembled. Cytoplasmic fragmentation requires changes in the MK cytoskeleton and formation of organelles and channels. Individual organelles migrate from the cell body to the proplatelet ends, with approximately 30 percent of organelles/granules in motion at any given time (Richardson et al. 2005).

Compartments: cytosol GO:0005829; nucleoplasm GO:0005654; extracellular region GO:0005576; endosome membrane GO:0010008; mitochondrial matrix GO:0005759; mitochondrial outer membrane GO:0005741

Species
- CABLES [cytosol]: symbol species_1013880; Reactome R-HSA-1013880; UniProt Q9BTV7 CABLES2; UniProt Q8TDN4 CABLES1. Derived from a Reactome CandidateSet. A list of entities, one or more of which might perform the given function
- MICAL1:FAD [cytosol]: symbol species_8868407; Reactome R-HSA-8868407; UniProt Q8TDZ2 MICAL1; Reactome R-SSC-8868407; Reactome R-DRE-8868407; Reactome R-XTR-8868407; Reactome R-GGA-8868407; Reactome R-CEL-8868407; Reactome R-DDI-8868407. Derived from a Reactome Complex. Here is Reactomes nested structure for this complex: (57692, Q8TDZ2). Reactome uses a nested structure for complexes, which cannot be fully represented in SBML Level 3 Version 1 core
- IRF1 [nucleoplasm]: symbol species_983456; UniProt P10914 IRF1; Reactome R-HSA-983456; Reactome R-MMU-983456; Reactome R-RNO-983456; Reactome R-CFA-983456; Reactome R-BTA-983456; Reactome R-DRE-983456; Reactome R-XTR-983456. Derived from a Reactome EntityWithAccessionedSequence. This is a protein
- CAPZB [cytosol]: symbol species_879409; UniProt P47756 CAPZB; Reactome R-HSA-879409. Derived from a Reactome EntityWithAccessionedSequence. This is a protein
- HBG2 [cytosol]: symbol species_1008254; UniProt P69892 HBG2; Reactome R-HSA-1008254. Derived from a Reactome EntityWithAccessionedSequence. This is a protein
- ZFPM proteins:GATA proteins [nucleoplasm]: symbol species_996751; Reactome R-HSA-996751; UniProt Q8WW38 ZFPM2; UniProt Q9BWX5 GATA5; UniProt P23769 GATA2; UniProt P43694 GATA4; UniProt Q8IX07 ZFPM1; UniProt P15976 GATA1; UniProt Q92908 GATA6. Derived from a Reactome Complex. Here is Reactomes nested structure for this complex: (Q8WW38, Q9BWX5, P23769, P43694, Q8IX07, P15976, Q92908, P23771). Reactome uses a nested structure for complexes, which cannot be fully represented in SBML Level 3 Version 1 core
- IFN alpha/beta (IFNA/B) [extracellular region]: symbol species_909690; Reactome R-HSA-909690; UniProt P01570 IFNA14; UniProt P01574 IFNB1; UniProt P01567 IFNA7; UniProt P05013 IFNA6; UniProt P01568 IFNA21; UniProt P0DY56 IFNA1; UniProt P01571 IFNA17. Derived from a Reactome DefinedSet. This is a list of alternative entities, any of which can perform the given function
- KIF9 [cytosol]: symbol species_984616; UniProt Q9HAQ2 KIF9; Reactome R-HSA-984616; Reactome R-MMU-984694; Reactome R-RNO-984616; Reactome R-CFA-984616; Reactome R-SSC-984616; Reactome R-DRE-984616; Reactome R-XTR-984616. Derived from a Reactome EntityWithAccessionedSequence. This is a protein
- Kinesin-6 [cytosol]: symbol species_984628; Reactome R-HSA-984628; UniProt O95235 KIF20A; UniProt Q02241 KIF23; Reactome R-MMU-984628; Reactome R-RNO-984628; Reactome R-CFA-984628; Reactome R-BTA-984628; Reactome R-SSC-984628. Derived from a Reactome CandidateSet. A list of entities, one or more of which might perform the given function
- I(1,3,4,5,6)P5 [cytosol]: symbol species_994141; Reactome R-ALL-994141. Derived from a Reactome SimpleEntity. This is a small compound
- Kinesin-14 [cytosol]: symbol species_1015869; Reactome R-HSA-1015869; UniProt Q9BW19 KIFC1; Reactome R-MMU-1015869; Reactome R-RNO-1015869; Reactome R-SSC-1015869; Reactome R-DRE-1015869; Reactome R-CEL-1015869; Reactome R-DDI-1015869. Derived from a Reactome Complex. Here is Reactomes nested structure for this complex: (2xQ9BW19). Reactome uses a nested structure for complexes, which cannot be fully represented in SBML Level 3 Version 1 core
- I(3,4,5,6)P4 [cytosol]: symbol species_994149; Reactome R-ALL-994149. Derived from a Reactome SimpleEntity. This is a small compound
- SH2B family:p-Y813-JAK2 [cytosol]: symbol species_997243; Reactome R-HSA-997243; UniProt Q9UQQ2 SH2B3; UniProt O60674 JAK2; UniProt O14492 SH2B2; UniProt Q9NRF2 SH2B1; Reactome R-MMU-997243; Reactome R-RNO-997243; Reactome R-CFA-997243. Derived from a Reactome Complex. Here is Reactomes nested structure for this complex: (Q9UQQ2, O60674, O14492, Q9NRF2). Reactome uses a nested structure for complexes, which cannot be fully represented in SBML Level 3 Version 1 core
- Kinesin-5 homotetramer [cytosol]: symbol species_984691; Reactome R-HSA-984691; UniProt P52732 KIF11; Reactome R-MMU-984691; Reactome R-RNO-984691; Reactome R-CFA-984691; Reactome R-BTA-984691; Reactome R-SSC-984691; Reactome R-DRE-984691. Derived from a Reactome Complex. Here is Reactomes nested structure for this complex: (4xP52732). Reactome uses a nested structure for complexes, which cannot be fully represented in SBML Level 3 Version 1 core
- C-terminal EH domain containing proteins [endosome membrane]: symbol species_1011595; Reactome R-HSA-1011595; UniProt Q9NZN4 EHD2; UniProt Q9NZN3 EHD3; UniProt Q9H4M9 EHD1; Reactome R-MMU-1011595; Reactome R-RNO-1011595; Reactome R-CFA-1011595; Reactome R-BTA-1011595. Derived from a Reactome DefinedSet. This is a list of alternative entities, any of which can perform the given function
- RAD51C [nucleoplasm]: symbol species_217039; UniProt O43502 RAD51C; Reactome R-HSA-217039; Reactome R-MMU-217039; Reactome R-RNO-217039; Reactome R-CFA-217039; Reactome R-BTA-217039; Reactome R-SSC-217039; Reactome R-DRE-217039. Derived from a Reactome EntityWithAccessionedSequence. This is a protein
- Type-I IFN genes [nucleoplasm]: symbol species_1027363; Reactome R-HSA-1027363. Derived from a Reactome DefinedSet. This is a list of alternative entities, any of which can perform the given function
- Kinesin-1 heavy chain [cytosol]: symbol species_983211; Reactome R-HSA-983211; UniProt P33176 KIF5B; UniProt Q12840 KIF5A; Reactome R-MMU-983211; Reactome R-RNO-983211; Reactome R-CFA-983211; Reactome R-BTA-983211; Reactome R-SSC-983211. Derived from a Reactome CandidateSet. A list of entities, one or more of which might perform the given function
- AK3 [mitochondrial matrix]: symbol species_1008241; UniProt Q9UIJ7 AK3; Reactome R-HSA-1008241; Reactome R-MMU-1008241; Reactome R-RNO-1008241; Reactome R-CFA-1008241; Reactome R-CFA-1008241-2; Reactome R-CFA-1008241-3; Reactome R-CFA-1008241-4. Derived from a Reactome EntityWithAccessionedSequence. This is a protein
- KIF18A [cytosol]: symbol species_376239; UniProt Q8NI77 KIF18A; Reactome R-HSA-376239; Reactome R-MMU-376239; Reactome R-RNO-376239; Reactome R-CFA-376239; Reactome R-BTA-376239; Reactome R-SSC-376239; Reactome R-DRE-376239. Derived from a Reactome EntityWithAccessionedSequence. This is a protein
- KIFC1 [cytosol]: symbol species_990500; UniProt Q9BW19 KIFC1; Reactome R-HSA-990500; Reactome R-MMU-990500; Reactome R-MMU-990500-2; Reactome R-MMU-990500-3; Reactome R-RNO-990500; Reactome R-SSC-990500; Reactome R-DRE-990500. Derived from a Reactome EntityWithAccessionedSequence. This is a protein
- I(1,3,4,6)P4 [cytosol]: symbol species_994146; Reactome R-ALL-994146. Derived from a Reactome SimpleEntity. This is a small compound
- GATA proteins [nucleoplasm]: symbol species_996770; Reactome R-HSA-996770; UniProt Q9BWX5 GATA5; UniProt P23769 GATA2; UniProt P43694 GATA4; UniProt P15976 GATA1; UniProt Q92908 GATA6; UniProt P23771 GATA3; Reactome R-MMU-996770. Derived from a Reactome DefinedSet. This is a list of alternative entities, any of which can perform the given function
- NF-E2 [nucleoplasm]: symbol species_1008229; Reactome R-HSA-1008229; UniProt Q16621 NFE2; UniProt O60675 MAFK; UniProt O15525 MAFG; UniProt Q9ULX9 MAFF; Reactome R-MMU-1008229; Reactome R-RNO-1008229; Reactome R-CFA-1008229. Derived from a Reactome Complex. Here is Reactomes nested structure for this complex: (Q16621, O60675, O15525, Q9ULX9). Reactome uses a nested structure for complexes, which cannot be fully represented in SBML Level 3 Version 1 core
- H2O2 [cytosol]: symbol species_29408; Reactome R-ALL-29408. Derived from a Reactome SimpleEntity. This is a small compound
- RAC1, CDC42 [cytosol]: symbol species_1012988; Reactome R-HSA-1012988; UniProt P60953 CDC42; UniProt P63000 RAC1; Reactome R-MMU-1012988; Reactome R-RNO-1012988; Reactome R-CFA-1012988; Reactome R-BTA-442630; Reactome R-SSC-1012988. Derived from a Reactome DefinedSet. This is a list of alternative entities, any of which can perform the given function
- SH2B family [cytosol]: symbol species_997265; Reactome R-HSA-997265; UniProt Q9UQQ2 SH2B3; UniProt O14492 SH2B2; UniProt Q9NRF2 SH2B1; Reactome R-MMU-997265; Reactome R-RNO-997265; Reactome R-CFA-997265; Reactome R-BTA-997265. Derived from a Reactome DefinedSet. This is a list of alternative entities, any of which can perform the given function
- ATP [cytosol]: symbol species_113592; Reactome R-ALL-113592. Derived from a Reactome SimpleEntity. This is a small compound
- NFE2 [nucleoplasm]: symbol species_1008221; UniProt Q16621 NFE2; Reactome R-HSA-1008221; Reactome R-MMU-1008239; Reactome R-RNO-1008221; Reactome R-CFA-1008221; Reactome R-BTA-1008221; Reactome R-SSC-1008221; Reactome R-DRE-1008221. Derived from a Reactome EntityWithAccessionedSequence. This is a protein
- Dual-specific AKAPs:PKA tetramer [cytosol]: symbol species_992693; Reactome R-HSA-992693; UniProt P22612 PRKACG; UniProt O43572 AKAP10; UniProt P22694 PRKACB; UniProt P10644 PRKAR1A; UniProt P31321 PRKAR1B; UniProt Q92667 AKAP1; UniProt P17612 PRKACA. Derived from a Reactome Complex. Here is Reactomes nested structure for this complex: (2xP22612, O43572, 2xP22694, 2xP10644, 2xP31321, Q92667, 2xP17612, 2xP13861, 2xP31323). Reactome uses a nested structure for complexes, which cannot be fully represented in SBML Level 3 Version 1 core
- CDK5 [cytosol]: symbol species_180064; UniProt Q00535 CDK5; Reactome R-HSA-180064; Reactome R-MMU-421084; Reactome R-RNO-9032896; Reactome R-CFA-180064; Reactome R-BTA-180064; Reactome R-SSC-180064; Reactome R-DRE-180064. Derived from a Reactome EntityWithAccessionedSequence. This is a protein
- CABLES1 [nucleoplasm]: symbol species_1013870; UniProt Q8TDN4 CABLES1; Reactome R-HSA-1013870; Reactome R-MMU-1013870; Reactome R-RNO-1013870; Reactome R-CFA-1013870; Reactome R-BTA-1013870; Reactome R-SSC-1013870; Reactome R-DRE-1013870. Derived from a Reactome EntityWithAccessionedSequence. This is a protein
- Histone H3 mono- or unmethylated at K9 [nucleoplasm]: symbol species_997233; Reactome R-HSA-997233; UniProt P84243 H3-3A; UniProt P68431 H3C1; UniProt Q71DI3 H3C15; Reactome R-MMU-997233; Reactome R-RNO-997233; Reactome R-CFA-997233; Reactome R-BTA-997233. Derived from a Reactome DefinedSet. This is a list of alternative entities, any of which can perform the given function
- Promotor region of beta-globin [nucleoplasm]: symbol species_1008228; Reactome R-ALL-1008228. Derived from a Reactome OtherEntity. Entities that we are unable or unwilling to describe in chemical detail and cannot be put in any other class. Can be used to represent complex structures in the cell that take part in a reaction but which we cannot or do not want to define molecularly, e.g. cell membrane, Holliday structure
- ADP [cytosol]: symbol species_29370; Reactome R-ALL-29370. Derived from a Reactome SimpleEntity. This is a small compound
- HP1alpha:Histone H3 methylated at K9 [nucleoplasm]: symbol species_994100; Reactome R-HSA-994100; UniProt P84243 H3-3A; UniProt P45973 CBX5; UniProt P68431 H3C1; UniProt Q71DI3 H3C15; Reactome R-MMU-994100; Reactome R-RNO-994100; Reactome R-CFA-994100. Derived from a Reactome Complex. Here is Reactomes nested structure for this complex: (P84243, P45973, P68431, Q71DI3). Reactome uses a nested structure for complexes, which cannot be fully represented in SBML Level 3 Version 1 core
- KIF3A partners [cytosol]: symbol species_984629; Reactome R-HSA-984629; UniProt O14782 KIF3C; UniProt O15066 KIF3B; Reactome R-MMU-984629; Reactome R-RNO-984629; Reactome R-CFA-984660; Reactome R-SSC-984629; Reactome R-DRE-984662. Derived from a Reactome DefinedSet. This is a list of alternative entities, any of which can perform the given function
- TP53 Tetramer [nucleoplasm]: symbol species_3209194; Reactome R-HSA-3209194; UniProt P04637 TP53; Reactome R-MMU-3209194; Reactome R-RNO-3209194; Reactome R-CFA-3209194; Reactome R-BTA-3209194; Reactome R-SSC-3209194; Reactome R-DRE-3209194. Derived from a Reactome Complex. Here is Reactomes nested structure for this complex: (4xP04637). Reactome uses a nested structure for complexes, which cannot be fully represented in SBML Level 3 Version 1 core
- BHC complex:REST:REST DNA binding sites [nucleoplasm]: symbol species_996764; Reactome R-HSA-996764; UniProt Q13547 HDAC1; UniProt Q9P0W2 HMG20B; UniProt Q96BD5 PHF21A; UniProt O60341 KDM1A; UniProt Q92769 HDAC2; UniProt Q9UKL0 RCOR1; Reactome R-MMU-996764. Derived from a Reactome Complex. Here is Reactomes nested structure for this complex: (Q13547, Q9P0W2, Q96BD5, O60341, Q92769, 2xQ9UKL0). Reactome uses a nested structure for complexes, which cannot be fully represented in SBML Level 3 Version 1 core
- ADP [mitochondrial matrix]: symbol species_113581; Reactome R-ALL-113581. Derived from a Reactome SimpleEntity. This is a small compound
- KIF9 dimer [cytosol]: symbol species_984777; Reactome R-HSA-984777; UniProt Q9HAQ2 KIF9; Reactome R-MMU-984584; Reactome R-RNO-984777; Reactome R-CFA-984777; Reactome R-SSC-984777; Reactome R-DRE-984777; Reactome R-XTR-984777. Derived from a Reactome Complex. Here is Reactomes nested structure for this complex: (2xQ9HAQ2). Reactome uses a nested structure for complexes, which cannot be fully represented in SBML Level 3 Version 1 core
- PKA tetramer [cytosol]: symbol species_111922; Reactome R-HSA-111922; UniProt P22612 PRKACG; UniProt P22694 PRKACB; UniProt P10644 PRKAR1A; UniProt P31321 PRKAR1B; UniProt P17612 PRKACA; UniProt P13861 PRKAR2A; UniProt P31323 PRKAR2B. Derived from a Reactome Complex. Here is Reactomes nested structure for this complex: (2xP22612, 2xP22694, 2xP10644, 2xP31321, 2xP17612, 2xP13861, 2xP31323). Reactome uses a nested structure for complexes, which cannot be fully represented in SBML Level 3 Version 1 core
- HBB [cytosol]: symbol species_1008196; UniProt P68871 HBB; Reactome R-HSA-1008196; Reactome R-MMU-1008196; Reactome R-RNO-1008196; Reactome R-CFA-1008196; Reactome R-BTA-1008196; Reactome R-SSC-1008196; Reactome R-XTR-1008196. Derived from a Reactome EntityWithAccessionedSequence. This is a protein
- O2 [cytosol]: symbol species_29368; Reactome R-ALL-29368. Derived from a Reactome SimpleEntity. This is a small compound
- RAD51B:RAD51C:Single-stranded DNA [nucleoplasm]: symbol species_983270; Reactome R-HSA-983270; UniProt O43502 RAD51C; UniProt O15315 RAD51B; Reactome R-MMU-983270; Reactome R-RNO-983270; Reactome R-CFA-983270; Reactome R-BTA-983270; Reactome R-SSC-983270. Derived from a Reactome Complex. Here is Reactomes nested structure for this complex: (O43502, 9160, O15315). Reactome uses a nested structure for complexes, which cannot be fully represented in SBML Level 3 Version 1 core
- IRF2 [nucleoplasm]: symbol species_994031; UniProt P14316 IRF2; Reactome R-HSA-994031; Reactome R-MMU-994031; Reactome R-RNO-994031; Reactome R-CFA-994031; Reactome R-BTA-994031; Reactome R-SSC-994031; Reactome R-DRE-994031. Derived from a Reactome EntityWithAccessionedSequence. This is a protein
- HBE1 [cytosol]: symbol species_1008215; UniProt P02100 HBE1; Reactome R-HSA-1008215. Derived from a Reactome EntityWithAccessionedSequence. This is a protein
- KLC1,KLC2,KLC3,KLC4 [cytosol]: symbol species_983226; Reactome R-HSA-983226; UniProt Q07866 KLC1; UniProt Q6P597 KLC3; UniProt Q9NSK0 KLC4; UniProt Q9H0B6 KLC2; Reactome R-MMU-983226; Reactome R-RNO-983226; Reactome R-CFA-983226. Derived from a Reactome CandidateSet. A list of entities, one or more of which might perform the given function
- F-actin capping protein alpha subunit [cytosol]: symbol species_879442; Reactome R-HSA-879442; UniProt P52907 CAPZA1; UniProt P47755 CAPZA2; Reactome R-MMU-9663288; Reactome R-RNO-879442; Reactome R-CFA-879442; Reactome R-BTA-879442; Reactome R-SSC-879442. Derived from a Reactome DefinedSet. This is a list of alternative entities, any of which can perform the given function
- Chromokinesin dimers [cytosol]: symbol species_984722; Reactome R-HSA-984722; UniProt Q2VIQ3 KIF4B; UniProt Q14807 KIF22; UniProt O95239 KIF4A; Reactome R-MMU-984722; Reactome R-RNO-984722; Reactome R-CFA-984722; Reactome R-BTA-984722. Derived from a Reactome DefinedSet. This is a list of alternative entities, any of which can perform the given function
- JMJD1C [nucleoplasm]: symbol species_997258; UniProt Q15652 JMJD1C; Reactome R-HSA-997258; Reactome R-MMU-997258; Reactome R-RNO-997258; Reactome R-CFA-997258; Reactome R-BTA-997258; Reactome R-SSC-997258; Reactome R-GGA-997258. Derived from a Reactome EntityWithAccessionedSequence. This is a protein
- CENPE [cytosol]: symbol species_376245; UniProt Q02224 CENPE; Reactome R-HSA-376245; Reactome R-MMU-376245; Reactome R-RNO-376245; Reactome R-CFA-376245; Reactome R-BTA-376245; Reactome R-SSC-376245; Reactome R-DRE-376245. Derived from a Reactome EntityWithAccessionedSequence. This is a protein
- KIF15 [cytosol]: symbol species_984825; UniProt Q9NS87 KIF15; Reactome R-HSA-984825; Reactome R-MMU-984825; Reactome R-RNO-984825; Reactome R-BTA-984825; Reactome R-SSC-984825; Reactome R-GGA-984825; Reactome R-DME-984825. Derived from a Reactome EntityWithAccessionedSequence. This is a protein
- f-actin [cytosol]: symbol species_994160; Reactome R-HSA-994160; UniProt P60709 ACTB. Derived from a Reactome Polymer. Molecules that consist of an indeterminate number of repeated units. Includes complexes whose stoichiometry is variable or unknown. The repeated unit(s) is(are) identified in the repeatedUnit slot
- DOCK-GEFs:RAC1, CDC42 [cytosol]: symbol species_1012969; Reactome R-HSA-1012969; UniProt Q96N67 DOCK7; UniProt Q9BZ29 DOCK9; UniProt Q9H7D0 DOCK5; UniProt Q96HP0 DOCK6; UniProt Q8N1I0 DOCK4; UniProt Q92608 DOCK2; UniProt Q8NF50 DOCK8. Derived from a Reactome Complex. Here is Reactomes nested structure for this complex: (Q96N67, Q9BZ29, Q9H7D0, Q96HP0, Q8N1I0, Q92608, Q8NF50, Q5JSL3, Q96BY6, P60953, P63000, Q8IZD9, Q14185). Reactome uses a nested structure for complexes, which cannot be fully represented in SBML Level 3 Version 1 core
- Dual-specific AKAPs [cytosol]: symbol species_992722; Reactome R-HSA-992722; UniProt O43572 AKAP10; UniProt Q92667 AKAP1; Reactome R-MMU-992722; Reactome R-RNO-992722; Reactome R-CFA-992722; Reactome R-BTA-992722; Reactome R-SSC-992722. Derived from a Reactome DefinedSet. This is a list of alternative entities, any of which can perform the given function
- Centralspindlin [cytosol]: symbol species_984587; Reactome R-HSA-984587; UniProt O95235 KIF20A; UniProt Q02241 KIF23; UniProt Q9H0H5 RACGAP1; Reactome R-MMU-984587; Reactome R-RNO-984587; Reactome R-CFA-984587; Reactome R-BTA-984587. Derived from a Reactome Complex. Here is Reactomes nested structure for this complex: (2xO95235, 2xQ02241, 2xQ9H0H5). Reactome uses a nested structure for complexes, which cannot be fully represented in SBML Level 3 Version 1 core
- Kinesin-13 dimers [cytosol]: symbol species_990485; Reactome R-HSA-990485; UniProt Q8N4N8 KIF2B; UniProt O00139 KIF2A; UniProt Q99661 KIF2C; Reactome R-MMU-990485; Reactome R-RNO-990485; Reactome R-CFA-990485; Reactome R-BTA-990505. Derived from a Reactome DefinedSet. This is a list of alternative entities, any of which can perform the given function
- RACGAP1 [cytosol]: symbol species_195122; UniProt Q9H0H5 RACGAP1; Reactome R-HSA-195122; Reactome R-MMU-195122; Reactome R-RNO-195122; Reactome R-CFA-195122; Reactome R-BTA-195122; Reactome R-SSC-195122; Reactome R-DRE-195122. Derived from a Reactome EntityWithAccessionedSequence. This is a protein
- Single-stranded DNA [nucleoplasm]: symbol species_29868; Reactome R-ALL-29868. Derived from a Reactome SimpleEntity. This is a small compound
- AMP [mitochondrial matrix]: symbol species_159448; Reactome R-ALL-159448. Derived from a Reactome SimpleEntity. This is a small compound
- DOCK-GEFs [cytosol]: symbol species_1012978; Reactome R-HSA-1012978; UniProt Q96N67 DOCK7; UniProt Q9BZ29 DOCK9; UniProt Q9H7D0 DOCK5; UniProt Q96HP0 DOCK6; UniProt Q8N1I0 DOCK4; UniProt Q92608 DOCK2; UniProt Q8NF50 DOCK8. Derived from a Reactome CandidateSet. A list of entities, one or more of which might perform the given function
- CENP-E dimer [cytosol]: symbol species_984773; Reactome R-HSA-984773; UniProt Q02224 CENPE; Reactome R-MMU-984773; Reactome R-RNO-984773; Reactome R-CFA-984773; Reactome R-BTA-984773; Reactome R-SSC-984773; Reactome R-DRE-984773. Derived from a Reactome Complex. Here is Reactomes nested structure for this complex: (2xQ02224). Reactome uses a nested structure for complexes, which cannot be fully represented in SBML Level 3 Version 1 core
- C-terminal EH domain containing proteins:Rabenosyn-5 [endosome membrane]: symbol species_1011577; Reactome R-HSA-1011577; UniProt Q9NZN4 EHD2; UniProt Q9H1K0 RBSN; UniProt Q9NZN3 EHD3; UniProt Q9H4M9 EHD1; Reactome R-MMU-1011577; Reactome R-RNO-1011577; Reactome R-CFA-1011577. Derived from a Reactome Complex. Here is Reactomes nested structure for this complex: (Q9NZN4, Q9H1K0, Q9NZN3, Q9H4M9). Reactome uses a nested structure for complexes, which cannot be fully represented in SBML Level 3 Version 1 core
- Kinesin-2 [cytosol]: symbol species_984619; Reactome R-HSA-984619; UniProt O14782 KIF3C; UniProt Q92845 KIFAP3; UniProt O15066 KIF3B; UniProt Q9Y496 KIF3A; Reactome R-MMU-984619; Reactome R-RNO-984619; Reactome R-CFA-984619. Derived from a Reactome Complex. Here is Reactomes nested structure for this complex: (O14782, Q92845, O15066, Q9Y496). Reactome uses a nested structure for complexes, which cannot be fully represented in SBML Level 3 Version 1 core
- VPS45 [endosome membrane]: symbol species_1011607; UniProt Q9NRW7 VPS45; Reactome R-HSA-1011607; Reactome R-MMU-1011607; Reactome R-RNO-1011607; Reactome R-CFA-1011607; Reactome R-BTA-1011607; Reactome R-SSC-1011607; Reactome R-GGA-1011607. Derived from a Reactome EntityWithAccessionedSequence. This is a protein
- KIFAP3 [cytosol]: symbol species_984736; UniProt Q92845 KIFAP3; Reactome R-HSA-984736; Reactome R-MMU-984736; Reactome R-RNO-984736; Reactome R-CFA-984736; Reactome R-SSC-984736; Reactome R-DRE-984736; Reactome R-GGA-984736. Derived from a Reactome EntityWithAccessionedSequence. This is a protein
- I(1,3,4)P3 [cytosol]: symbol species_994123; Reactome R-ALL-994123. Derived from a Reactome SimpleEntity. This is a small compound
- RAD51B:RAD51C [nucleoplasm]: symbol species_983240; Reactome R-HSA-983240; UniProt O43502 RAD51C; UniProt O15315 RAD51B; Reactome R-MMU-983240; Reactome R-RNO-983240; Reactome R-CFA-983240; Reactome R-BTA-983240; Reactome R-SSC-983240. Derived from a Reactome Complex. Here is Reactomes nested structure for this complex: (O43502, O15315). Reactome uses a nested structure for complexes, which cannot be fully represented in SBML Level 3 Version 1 core
- p-Y813-JAK2 [cytosol]: symbol species_997248; UniProt O60674 JAK2; Reactome R-HSA-997248; Reactome R-MMU-997248; Reactome R-RNO-997248; Reactome R-CFA-997248; Reactome R-BTA-997248; Reactome R-SSC-997248; Reactome R-DRE-997248. Derived from a Reactome EntityWithAccessionedSequence. This is a protein
- SIN3A [nucleoplasm]: symbol species_351657; UniProt Q96ST3 SIN3A; Reactome R-HSA-351657; Reactome R-MMU-351657; Reactome R-RNO-351657; Reactome R-CFA-351657; Reactome R-BTA-351657; Reactome R-SSC-351657; Reactome R-DRE-351657. Derived from a Reactome EntityWithAccessionedSequence. This is a protein
- HBG1 [cytosol]: symbol species_1008211; UniProt P69891 HBG1; Reactome R-HSA-1008211. Derived from a Reactome EntityWithAccessionedSequence. This is a protein
- I(1,3,4,5)P4 [cytosol]: symbol species_994170; Reactome R-ALL-994170. Derived from a Reactome SimpleEntity. This is a small compound
- Kinesin-3 monomers [cytosol]: symbol species_984739; Reactome R-HSA-984739; UniProt Q66K46; UniProt O15066 KIF3B; UniProt Q6PKD1; UniProt Q9Y496 KIF3A; Reactome R-MMU-984739; Reactome R-RNO-984739; Reactome R-CFA-984767. Derived from a Reactome CandidateSet. A list of entities, one or more of which might perform the given function